Dbt, dihydrolipoamide branched chain transacylase E2 (Mus musculus)

Lipid-related gene in the LIPID MAPS Proteome Database (LMP002356). Gene ID 13171. UniProt P53395.

Synonyms: D3Wsu60e
Alternate names: lipoamide acyltransferase component of branched-chain alpha-keto acid dehydrogenase complex, mitochondrial; BCKADE2; BCKAD E2; BCKAD-E2; part of the BCKAD complex; dihydrolipoyl transacylase; branched-chain alpha-ketoacid dehydrogenase, E2 subunit; dihydrolipoyllysine-residue (2-methylpropanoyl)transferase; branched-chain alpha-keto acid dehydrogenase complex component E2; dihydrolipoamide acetyltransferase component of branched-chain alpha-keto acid dehydrogenase complex
Map Location: 3 G1 3 50.37 cM
EC Number: 2.3.1.168
Catalytic Activity: 2-methylpropanoyl-CoA + enzyme N(6)- (dihydrolipoyl)lysine = CoA + enzyme N(6)-(S-(2- methylpropanoyl)dihydrolipoyl)lysine.
Cofactor: Name=(R)-lipoate; Xref=ChEBI:CHEBI:83088; Evidence={ECO:0000250}; Note=Binds 1 lipoyl cofactor covalently. {ECO:0000250};
Function: The branched-chain alpha-keto dehydrogenase complex catalyzes the overall conversion of alpha-keto acids to acyl-CoA and CO(2). It contains multiple copies of three enzymatic components: branched-chain alpha-keto acid decarboxylase (E1), lipoamide acyltransferase (E2) and lipoamide dehydrogenase (E3). Within this complex, the catalytic function of this enzyme is to accept, and to transfer to coenzyme A, acyl groups that are generated by the branched-chain alpha-keto acid decarboxylase component.
Similarity: Belongs to the 2-oxoacid dehydrogenase family. {ECO:0000305}.
Similarity: Contains 1 lipoyl-binding domain. {ECO:0000255 PROSITE-ProRule:PRU01066, ECO:0000305}.
Subcellular Location: Mitochondrion matrix.
Subunit: Forms a 24-polypeptide structural core with octahedral symmetry.
BioCyc pathways: isoleucine degradation; Leucine Catabolism
Reactome pathways: Branched-chain amino acid catabolism
GO function: dihydrolipoyllysine-residue (2-methylpropanoyl)transferase activity (IEA)
GO component: mitochondrial nucleoid (IEA); mitochondrion (IDA)
Domains: 2-oxo acid dehydrogenase, lipoyl-binding site; 2-oxoacid dehydrogenase acyltransferase, catalytic domain; Biotin/lipoyl attachment; Chloramphenicol acetyltransferase-like domain; E3-binding domain; Lipoamide Acyltransferase; Single hybrid motif